2-pyrrolidone
Mus musculus, Comparative Toxicogenomics Database, MeSH C028537

Effects on cell and tissue processes:
- [bisphenol F affects heterocycle metabolic process] which results in increased abundance of 2-pyrrolidone, in Liver (PMID 38685157)
